# NCBP1
Organism: Homo sapiens
Identifier: Q09161
Protein name: Nuclear cap-binding protein subunit 1

Regulation collected from pathway and interaction resources:
1. RPS6KB1 (Ribosomal protein S6 kinase beta-1) acts on NCBP1 [HPRD, PhosphoPoint, PhosphoSite, dbPTM, iPTMnet, phosphoELM; PMID 10973943, 18669648, 19690332]
2. ATM (Serine-protein kinase ATM) acts on NCBP1 [SPIKE; PMID 17525332]
3. Signalling regulators without a cited paper, each activates NCBP1: AAAS, CCNT1, CCNT2, CDK9, NUP153, NUP155, NUP188, NUP205, NUP210, NUP214, NUP35, NUP42, NUP43, NUP50, NUP85, NUP88, NUP93, NUP98, POM121, RAE1, RANBP2, SEH1L, TPR [Wang]; DDX19B+GLE1+NDC1+NUP107+NUP133+NUP155+NUP160+NUP188+NUP205+NUP210+NUP214+NUP35+NUP37+NUP43+NUP54+NUP58+NUP62+NUP85+NUP88+NUP93+POM121+RANBP2+SEH1L [KEGG-MEDICUS]
4. AR (Androgen receptor) regulates transcription of NCBP1 [HTRIdb; PMID 20610535]
5. HIF1A (Hypoxia-inducible factor 1-alpha) regulates transcription of NCBP1 [HTRIdb; PMID 19828020]
6. UPF1 (Regulator of nonsense transcripts 1) regulates transcription of NCBP1 [TRRUST; PMID 20691628]
7. Phosphorylation at Ser7 by RPS6KB1 [HPRD, PhosphoSite, dbPTM; PMID 10973943]
8. Phosphorylation at Thr21 by RPS6KB1 [HPRD, PhosphoSite, dbPTM, phosphoELM; PMID 10973943, 18669648]
9. Phosphorylation at Ser22 by RPS6KB1 [HPRD, PhosphoSite, dbPTM, phosphoELM; PMID 10973943, 18669648, 19690332]
10. Binding partners, no direction known: ALYREF [BioGRID, HINT, IntAct; PMID 18974867, 17190602, 19262567, 32960270, 37020021]; BNIP3 [HPRD, SPIKE; PMID 7478990, 16189514]; EIF4G1 [BioGRID, HPRD, Lit-BM-17; PMID 11340157, 15361857, 25049393]; HNRNPF [HINT, HPRD, SPIKE; PMID 32960270, 9111328, 16713569]; HNRNPH1 [HINT, HPRD; PMID 32960270, 35271311, 9111328]; NCBP2 [BioGRID, DIP, HINT, HPRD, IntAct, Lit-BM-17, SPIKE, Wang; PMID 11545740, 12434151, 7478990, 19668212, 23665581, 12374755, 12454499, 15361857, 26382858, 26496610, 29101316, 29654059, 29997244, 31467278, 32960270, 33243851, 37398436, 38175753, 9933612, 22365833, 32814053, 17190602, 16189514]; NCBP3 [HINT, IntAct; PMID 26382858, 32960270, 38175753, 22365833]; PABPC1 [HINT, IntAct; PMID 23665581, 32960270]; RNF40 [HINT, HPRD, HuRI, IntAct, SPIKE; PMID 35271311, 16189514, 32296183]; SNRPA1 [HINT, HPRD; PMID 2148205, 32960270, 33961781]; STAU1 [HPRD, SPIKE; PMID 15680326, 17145710]; UPF1 [HINT, InnateDB; PMID 19417104, 23665581, 32960270]

Intercellular roles and location: intracellular